MNXR193712: reaction in the MetaNetX namespace

Reaction: PMF [side 1] + beta-D-GlcA-(1->4)-alpha-D-Gal-(1->6)-alpha-D-Man-(1->2)-alpha-D-Man-(1->3)-alpha-D-GalNAc-PP-Und [side 2] = PMF [side 2] + beta-D-GlcA-(1->4)-alpha-D-Gal-(1->6)-alpha-D-Man-(1->2)-alpha-D-Man-(1->3)-alpha-D-GalNAc-PP-Und [side 1]
Mass and charge balanced. Transport between compartments.
Compounds:
- PMF (MNXM01; mnx:PMF), H, charge 1, SMILES [H+]
- beta-D-GlcA-(1->4)-alpha-D-Gal-(1->6)-alpha-D-Man-(1->2)-alpha-D-Man-(1->3)-alpha-D-GalNAc-PP-Und (MNXM1132767; metacycM:CPD-24150), C87H140NO33P2, charge -3, SMILES CC(=O)N[C@H]1[C@@H](OP(=O)([O-])OP(=O)([O-])OC/C=C(/C)CC/C=C(/C)CC/C=C(/C)CC/C=C(/C)CC/C=C(/C)CC/C=C(/C)CC/C=C(/C)CC/C=C(/C)CC/C=C(\C)CC/C=C(\C)CCC=C(C)C)O[C@H](CO)[C@H](O)[C@@H]1O[C@H]1O[C@H](CO)[C@@H](O)[C@H](O)[C@@H]1O[C@H]1O[C@H](CO[C@H]2O[C@H](CO)[C@H](O[C@@H]3O[C@H](C(=O)[O-])[C@@H](O)[C@H](O)[C@H]3O)[C@H](O)[C@H]2O)[C@@H](O)[C@H](O)[C@@H]1O
EC numbers: 7.5.99.a

The same reaction in each source database:
- MetaCyc RXN-22170: beta-D-GlcA-(1->4)-alpha-D-Gal-(1->6)-alpha-D-Man-(1->2)-alpha-D-Man-(1->3)-alpha-D-GalNAc-PP-Und [inside] + H+ [outside] => beta-D-GlcA-(1->4)-alpha-D-Gal-(1->6)-alpha-D-Man-(1->2)-alpha-D-Man-(1->3)-alpha-D-GalNAc-PP-Und [outside] + H+ [inside]
